Reaction: H+ + NADPH + O2 + 6-Oxocineole <-> H2O + NADP+ + 1,6,6-Trimethyl-2,7-dioxabicyclo[3.2.2]nonan-3-one (SABIO-RK)
Pathways: Biosynthesis of secondary metabolites; Monoterpenoid biosynthesis; Ubiquinone and other terpenoid-quinone biosynthesis
KEGG Reaction: R02995